Cfap206 mouse PMID:34255152
GO-CAM causal activity model. Organism: Mus musculus.

Steps, upstream to downstream:
1. activity of Cfap206 [mutant phenotype: PMID 34255152]
   is causally upstream of or within single fertilization [mutant phenotype: PMID 34255152]
2. activity of Cfap206 [mutant phenotype: PMID 34255152]
   is causally upstream of or within sperm flagellum assembly [mutant phenotype: PMID 34255152]
3. activity of Cfap206 [mutant phenotype: PMID 34255152]
   is causally upstream of or within step 4 (cilium organization) [mutant phenotype: PMID 34255152]
4. cilium organization
   occurs in: sperm [PMID 34255152]
5. activity of Cfap206 [mutant phenotype: PMID 34255152]
   is causally upstream of or within in utero embryonic development [mutant phenotype: PMID 34255152]

Gene products: Cfap206